Ortholog: putative transcriptional regulator
KEGG ortholog K07727

Functional classification:
- KEGG Orthology (KO) > Brite Hierarchies > Protein families: genetic information processing > Transcription factors
- Transcription factors > Prokaryotic type > Helix-turn-helix > Other families

Genes in model organisms:
- Bacillus subtilis subsp. subtilis 168: yozG
- Pseudomonas aeruginosa PAO1: PA2785, PA5403

Cross-references:
- COG: COG3655
